Organism: Homo sapiens

Ligands in cell-cell communication lists:
FSTL5 (Follistatin-related protein 5): listed by Cellinker (via LIANA), LIANA consensus, NicheNet v2

Receptor: CEACAM19
Protein name: Cell adhesion molecule CEACAM19